A biochemical reaction

Equation:
Octadecanoyl-[acyl-carrier protein] + H. pylori KDO2-lipid IVA <=> Stearoyl-KDO2-lipid IVA + Acyl-carrier protein

Compounds:
* Acyl-carrier protein (C00229, HSR)
* Octadecanoyl-[acyl-carrier protein] (C04088, C18H35OSR)
* Stearoyl-KDO2-lipid IVA (C21999, C114H212N2O38P2)
* H. pylori KDO2-lipid IVA (C22068, C96H178N2O37P2)

Substrate-product pairs:
* Stearoyl-KDO2-lipid IVA / H. pylori KDO2-lipid IVA (RC00037)
* Acyl-carrier protein / Octadecanoyl-[acyl-carrier protein] (RC00039)

Pathways:
* Lipopolysaccharide biosynthesis (map00540)
* Metabolic pathways (map01100)

The reaction described above: octadecanoyl-[acyl-carrier protein]:KDO2-lipid-IVA O-octadecanoyltransferase
KEGG reaction R12193

Enzymes:
* (EC 2.3.1.-)

Orthologs:
* Kdo2-lipid IVA lauroyltransferase/acyltransferase (lpxL, htrB, K02517): E. coli lpxL
